Organism: Homo sapiens
Source: UniProt family, family

Members (8):
1. EFNA1, EFNA2, EFNA3, EFNA4, EFNA5, EFNB1, EFNB2, EFNB3

Category: Ephrin